Chorismate biosynthesis in Listeria monocytogenes serotype 4a (strain HCC23)

Class: Metabolic intermediate biosynthesis

Sub-pathway: chorismate from D-erythrose 4-phosphate and phosphoenolpyruvate
Step 2 of 7: 3-dehydroquinate synthase, gene aroB (LMHCC_0629), UniProt B8DBZ9, EC 4.2.3.4
  7-phospho-2-dehydro-3-deoxy-D-arabino-heptonate = 3-dehydroquinate + phosphate [RHEA:21968]
  Cofactors: Co(2+), Zn(2+), NAD(+)
  Location: Cytoplasm
  Function: Catalyzes the conversion of 3-deoxy-D-arabino-heptulosonate 7-phosphate (DAHP) to dehydroquinate (DHQ).
  Evidence for the pathway: by sequence model
Step 3 of 7: 3-dehydroquinate dehydratase, gene aroD (LMHCC_2146), UniProt B8DCI1, EC 4.2.1.10
  3-dehydroquinate = 3-dehydroshikimate + H2O [RHEA:21096]
  Function: Involved in the third step of the chorismate pathway, which leads to the biosynthesis of aromatic amino acids. Catalyzes the cis-dehydration of 3-dehydroquinate (DHQ) and introduces the first double bond of the aromatic ring to yield 3-dehydroshikimate.
  Evidence for the pathway: by sequence model
Step 6 of 7: 3-phosphoshikimate 1-carboxyvinyltransferase, gene aroA (LMHCC_0633), UniProt B8DC03, EC 2.5.1.19
  3-phosphoshikimate + phosphoenolpyruvate => 5-O-(1-carboxyvinyl)-3-phosphoshikimate + phosphate [RHEA:21256]
  Location: Cytoplasm
  Evidence for the pathway: by sequence model
Step 7 of 7: Chorismate synthase, gene aroC (LMHCC_0628), UniProt B8DBZ8, EC 4.2.3.5
  5-O-(1-carboxyvinyl)-3-phosphoshikimate = chorismate + phosphate [RHEA:21020]
  Cofactors: FMNH2
  Evidence for the pathway: by sequence model
